Relations of Homo sapiens CBLB in PhosphoSitePlus, through Pathway Commons

CBLB has its phosphorylation controlled by PRKCQ [PMID 19549985].